# Shigella IpaH1.4/2.5 to TNF-NFKB signaling pathway
KEGG network element N00945, Homo sapiens
Type: Pathogen

Definition
IpaH1.4/2.5 -| RFN31 -> RIPK1 -> (TAB1/2/3+TAK1) -> IKK -> NFKBIA -> NFKB

Steps
(1) IpaH1.4/2.5 (ipaH1.4_2.5) inhibits RFN31 (RNF31).
(2) RFN31 activates RIPK1.
(3) RIPK1 activates (TAB1/2/3+TAK1) ((TAB1, TAB2, TAB3)+MAP3K7).
(4) (TAB1/2/3+TAK1) activates IKK (CHUK+IKBKB+IKBKG).
(5) IKK acts upstream of NFKBIA.
(6) NFKBIA acts upstream of NFKB (NFKB1+RELA).

Perturbants
* K23828 (IpaH1.4/2.5)  ipaH1.4_2.5; E3 ubiquitin-protein ligase IpaH1.4/2.5

Genes
* RNF31; ring finger protein 31 (GeneID 55072)
* RIPK1; receptor interacting serine/threonine kinase 1 (GeneID 8737)
* TAB1; TGF-beta activated kinase 1 (MAP3K7) binding protein 1 (GeneID 10454)
* TAB2; TGF-beta activated kinase 1 (MAP3K7) binding protein 2 (GeneID 23118)
* TAB3; TGF-beta activated kinase 1 (MAP3K7) binding protein 3 (GeneID 257397)
* MAP3K7; mitogen-activated protein kinase kinase kinase 7 (GeneID 6885)
* CHUK; component of inhibitor of nuclear factor kappa B kinase complex (GeneID 1147)
* IKBKB; inhibitor of nuclear factor kappa B kinase subunit beta (GeneID 3551)
* IKBKG; inhibitor of nuclear factor kappa B kinase regulatory subunit gamma (GeneID 8517)
* NFKBIA; NFKB inhibitor alpha (GeneID 4792)
* NFKB1; nuclear factor kappa B subunit 1 (GeneID 4790)
* RELA; RELA proto-oncogene, NF-kB subunit (GeneID 5970)

Network maps
* TNF signaling (viruses and bacteria) (nt06123)

Pathways
* Shigellosis (hsa05131)

Diseases
* Shigellosis (H00299)

References
* de Jong MF et al. Shigella flexneri suppresses NF-kappaB activation by inhibiting linear ubiquitin chain ligation. Nat Microbiol 1:16084 (2016) doi:10.1038/nmicrobiol.2016.84
